MNXR112839: R09415

Reaction: aflatoxin B1 triol = aflatoxin B1 C(6a)-monoaldehyde
Not balanced or not checked.

The same reaction in each source database:
- KEGG R09415: alpha-(1,2-Dihydroxyethyl)-1,2,3,4-tetrahydro-7-hydroxy-9-methoxy-3,4-dioxocyclopenta[c][1]benzopyran-6-acetaldehyde <=> 6-[2,3-Dihydroxy-1-(hydroxymethyl)propyl]-1,2-dihydro-7-hydroxy-9-methoxy-cyclopenta[c][1]benzopyran-3,4-dione
- ModelSEED rxn16252 (R09415): 2 H+ + alpha-(1,2-Dihydroxyethyl)-1,2,3,4-tetrahydro-7-hydroxy-9-methoxy-3,4-dioxocyclopenta[c][1]benzopyran-6-acetaldehyde = 6-[2,3-Dihydroxy-1-(hydroxymethyl)propyl]-1,2-dihydro-7-hydroxy-9-methoxy-cyclopenta[c][1]benzopyran-3,4-dione
- VMH HMR_7028: 2 h + Alpha-(1,2-Dihydroxyethyl)-1,2,3,4-Tetrahydro-7-Hydroxy-9-Methoxy-3,4-Dioxocyclopenta[C][1]Benzopyran-6-Acetaldehyde => 6-[2,3-Dihydroxy-1-(Hydroxymethyl)Propyl]-1,2-Dihydro-7-Hydroxy-9-Methoxy-Cyclopenta[C][1]Benzopyran-3,4-Dione
